Pax3 (MGI:MGI:97487)
GO-CAM causal activity model. Organism: Mus musculus.

Annotated activities:
- Pax3 has DNA-binding transcription factor activity [PMID 10197584]
- Pax3 has DNA-binding transcription factor activity, RNA polymerase II-specific; input Dct [PMID 15729346]
- Pax3 has DNA-binding transcription factor activity, RNA polymerase II-specific [PMID 15729346]
- Pax3 has chromatin binding [PMID 15729346]
- Pax3 acts causally upstream of or within skeletal muscle organ development (results in development of biceps brachii) [PMID 24443808]
- Pax3 acts causally upstream of or within skeletal muscle organ development (results in development of triceps brachii) [PMID 24443808]
- Pax3 acts causally upstream of or within heart development (results in development of right ventricle cardiac muscle) [PMID 10231856]
- Pax3 acts causally upstream of or within positive regulation of DNA-templated transcription [PMID 11863357]
- Pax3 acts causally upstream of or within neural tube development (results in development of neural tube) [PMID 10419687]
- Pax3 acts causally upstream of or within positive regulation of cell population proliferation [PMID 10946068]
- Pax3 acts causally upstream of or within cell migration (occurs in future arm mesenchyme; results in movement of myoblast) [PMID 15132998]
- Pax3 acts causally upstream of or within mammary gland specification [PMID 16720875]
- Pax3 acts causally upstream of or within muscle organ development (results in development of future arm mesenchyme) [PMID 15132998]
- Pax3 acts causally upstream of or within cell population proliferation (occurs in future arm mesenchyme; acts on population of myoblast) [PMID 15132998]
- Pax3 acts causally upstream of or within neural tube closure [PMID 15384171]
- Pax3 acts causally upstream of or within spinal cord association neuron differentiation (occurs in future spinal cord; results in acquisition of features of interneuron) [PMID 9858722]
- Pax3 acts causally upstream of or within negative regulation of transcription by RNA polymerase II (input Dct) [PMID 15729346]
- Pax3 acts causally upstream of or within regulation of somitogenesis [PMID 17974128]
- Pax3 acts causally upstream of or within cell migration (occurs in forelimb) [PMID 17974128]
- Pax3 acts causally upstream of or within developmental pigmentation [PMID 15322542]
- Pax3 acts causally upstream of or within positive regulation of transcription by RNA polymerase II [PMID 11863357]
- Pax3 acts causally upstream of or within positive regulation of transcription by RNA polymerase II (input Mitf) [PMID 15729346]
- Pax3 acts causally upstream of or within neural crest cell migration (occurs in embryo; results in movement of migratory neural crest cell) [PMID 15384171]
- Pax3 acts causally upstream of or within neuron fate commitment (results in commitment to interneuron) [PMID 9858722]
- Pax3 has protein binding; input Wwtr1 [PMID 16300735]
- Pax3 has protein binding; input Tle4 [PMID 15729346]
- Pax3 has protein binding; input Paxbp1; occurs in skeletal muscle tissue [PMID 22862948]
- Pax3 has sequence-specific DNA binding [PMID 11863357]
Other statements:
- Pax3 (located in nucleus) [PMID 21177767]
- Pax3 (part of transcription regulator complex) [PMID 10197584]